4-fumarylacetoacetate(2-) (Homo sapiens): relations recorded in Recon X
The pairs below are inferred automatically from reactions and complexes. Any citations are for those, not for the pair itself.

4-fumarylacetoacetate(2-) is produced from 4-maleylacetoacetate [PMID 10373324, 11327815, 12852784, 24637752].
4-fumarylacetoacetate(2-) is used to produce acetoacetate [PMID 5027618, 8364576, 11127930, 16602095]; fumarate(2-) [PMID 5027618, 8364576, 11127930, 16602095].